SynGO synapse annotation of Erbb4
GO-CAM causal activity model. Organism: Mus musculus.
Rationale: Fig.1: "j, Immunogold labelling (arrows) localizes ErbB4 to inhibitory boutons (ib) contacting the AIS of pyramidal neurons, and postsynaptic to excitatory boutons (eb) contacting the dendrites of interneurons (id) in hippocampus." 1/11/2017 Pim - Localization to plasma membrane is clear from the EM pictures - Based on the known transmembrane topology of the protein, the "integral component of ... membrane" term was chosen.. Experimental description: The generation of mice used in this study has been previously described. Note: no information on species origin of constructs

Annotated activities:
1. activity of Erbb4 [PMID 20393464]
   occurs in: presynaptic membrane (part of GABA-ergic synapse (part of hippocampal formation)) [PMID 20393464]

Gene products: Erbb4